Organism: Homo sapiens
Source: scConnect, family

Members (5):
CAMK1, CAMK1D, CAMK1G, CAMK4, PNCK

Category: CAMK1 family